CDH13: pathway-derived functional interactions
Reactome functional interaction network. Organism: Homo sapiens.

- CDH13 is acted on by [catalysis, same complex, shared input] CTNNB1.
- CDH13 is functionally linked, without direction, to [same complex, shared input] ACTA1, ACTA2, ACTB, ACTBL2, ACTC1, ACTG1, ACTG2, CTNNA1, CTNNA2, CTNND1, JUP.
- CDH13 is functionally linked, without direction, to [same complex] CTNNA3, CTNNAL1.
- CDH13 is functionally linked, without direction, to [shared input] CDH1, CDH10, CDH11, CDH12, CDH15, CDH16, CDH17, CDH18, CDH19, CDH20, CDH22, CDH23, CDH24, CDH3, CDH4, CDH5, CDH6, CDH7, CDH8, CDH9, CDHR1, CDHR2, CELSR1, CELSR2, CELSR3, DCHS1, FAT1, FAT2, PCDH1, PCDH10, PCDH11X, PCDH11Y, PCDH12, PCDH15, PCDH20, PCDH7, PCDH8, PCDH9, PCDHA1, PCDHA10, PCDHA11, PCDHA12, PCDHA13, PCDHA2, PCDHA3, PCDHA4, PCDHA5, PCDHA6, PCDHA7, PCDHA8, PCDHA9, PCDHAC1, PCDHAC2, PCDHB1, PCDHB10, PCDHB11, PCDHB12, PCDHB13, PCDHB14, PCDHB15, PCDHB16, PCDHB2, PCDHB3, PCDHB4, PCDHB5, PCDHB6, PCDHB7, PCDHB8, PCDHGA1, PCDHGA10, PCDHGA11, PCDHGA12, PCDHGA2, PCDHGA3, PCDHGA5, PCDHGA6, PCDHGA7, PCDHGA8, PCDHGB1, PCDHGB2, PCDHGB4, PCDHGB6, PCDHGB7, PCDHGC3, PCDHGC4, PCDHGC5.